Pathway: (R)-pantothenate biosynthesis
Organism: Corynebacterium efficiens (strain DSM 44549 / YS-314 / AJ 12310 / JCM 11189 / NBRC 100395)

Class: Cofactor biosynthesis

Sub-pathway: (R)-pantoate from 3-methyl-2-oxobutanoate
Step 1 of 2: 3-methyl-2-oxobutanoate hydroxymethyltransferase, gene panB (CE0116), UniProt Q8FUA5, EC 2.1.2.11
  (6R)-5,10-methylene-5,6,7,8-tetrahydrofolate + 3-methyl-2-oxobutanoate + H2O = 2-dehydropantoate + (6S)-5,6,7,8-tetrahydrofolate [RHEA:11824]
  Cofactors: Mg(2+)
  Location: Cytoplasm
  Evidence for the pathway: by sequence model

Sub-pathway: beta-alanine from L-aspartate
Step 1 of 1: Aspartate 1-decarboxylase, gene panD (CE0135), UniProt Q8FU86, EC 4.1.1.11
  L-aspartate + H(+) = beta-alanine + CO2 [RHEA:19497]
  Cofactors: pyruvate
  Location: Cytoplasm
  Function: Catalyzes the pyruvoyl-dependent decarboxylation of aspartate to produce beta-alanine.
  Evidence for the pathway: by sequence model

Sub-pathway: (R)-pantothenate from (R)-pantoate and beta-alanine
Step 1 of 1: Pantothenate synthetase, gene panC (CE0115), UniProt Q8FUA6, EC 6.3.2.1
  (R)-pantoate + beta-alanine + ATP = (R)-pantothenate + AMP + diphosphate + H(+) [RHEA:10912]
  Location: Cytoplasm
  Evidence for the pathway: by sequence model
